(2R)-2-dodecyl-3-oxohexadecanoate (cpd34942) in ModelSEED biochemistry

formula C28H53O3, charge -1, mass 437.725; SMILES CCCCCCCCCCCCCC(=O)[C@@H](CCCCCCCCCCCC)C(=O)[O-]; InChIKey QOSOOUXPQYWYEF-AREMUKBSSA-M

Synonyms: 2 myristoyl-myristate; 2-tetradecanoyl-tetradecanoate

MetaCyc CPD-19849

Formed in:
- NADP + (2R,3S)-2-dodecyl-3-hydroxyhexadecanoate <=> NADPH + H+ + (2R)-2-dodecyl-3-oxohexadecanoate (rxn45798)
- H2O + 2 Myristoyl-CoA <=> 2 CoA + H+ + (2R)-2-dodecyl-3-oxohexadecanoate (rxn48070)